PUFA Biosynthesis Pathway
Effects of molecular interactions between the exposome and oxylipin metabolism on healthspan. Jennifer Hinman, et al. Front Physiol. 2025;16(NA). PMC12259568, F2

PUFA Biosynthesis Pathway. Dietary intake of LA and ALA can be converted into their respective downstream PUFAs. LA: linoleic acid, GLA: γ-linolenic acid, DGLA: dihomo- γ-linolenic acid, AA: arachidonic acid, ADA: adrenic acid, DPA6: docosapentaenoic acid, TTA: tetracosatetraenoic acid, TPA6, tetracosapentenoic acid (ω-6), ALA: α-linolenic acid, STA: stearidonic acid, ETA: eicosatrienoic acid, EPA: eicosapentaenoic acid, DPA3: docosapentaenoic acid, DHA: docosahexaenoic acid, TPA3: tetracosapentenoic acid (ω-3), THA: tetracosahexaenoic acid. Created with BioRender.com
